GFI1: innate immunity interactions
Curated in InnateDB. Organism: Homo sapiens.

- GATA3 physically associates with the GFI1 gene (physical association; GFI1 DNA). chromatin immunoprecipitation assay, T-helper 1 cell, peripheral blood, PMID 23232398
- GATA3 physically associates with the GFI1 gene (physical association; GFI1 DNA). chromatin immunoprecipitation assay, T-helper 2 cell, peripheral blood, PMID 23232398
- MYB physically associates with GFI1 promoter (physical association; GFI1 DNA). chromatin immunoprecipitation assay, monocyte, histiocytic lymphoma cell, PMID 24121275
- TBX21 (T-bet) physically associates with the GFI1 gene (physical association; GFI1 DNA). chromatin immunoprecipitation assay, T-helper 1 cell, peripheral blood, PMID 23232398
- TBX21 (T-bet) physically associates with the HOPX gene (physical association; GFI1 DNA). chromatin immunoprecipitation assay, T-helper 1 cell, peripheral blood, PMID 23232398